Pathway: acetyl-CoA biosynthesis
Organism: Bacillus cereus (strain ATCC 14579 / DSM 31 / CCUG 7414 / JCM 2152 / NBRC 15305 / NCIMB 9373 / NCTC 2599 / NRRL B-3711)

Class: Metabolic intermediate biosynthesis

Sub-pathway: acetyl-CoA from acetate
Step 1 of 2: Acetate kinase, gene ackA (BC_4637), UniProt Q817C0, EC 2.7.2.1
  acetate + ATP = acetyl phosphate + ADP [RHEA:11352]
  Cofactors: Mg(2+), Mn(2+)
  Location: Cytoplasm
  Evidence for the pathway: by sequence model
